Organism: Homo sapiens
Source: CellTypist, cell subtype

Members (8):
CEBPD, GZMK, IL7R, KLRB1, KLRG1, NCR3, SLC4A10, TRAV1-2

Category: MAIT cells